TRNA modification in Cupriavidus necator (strain ATCC 17699 / DSM 428 / KCTC 22496 / NCIMB 10442 / H16 / Stanier 337) (Ralstonia eutropha)

Class: tRNA modification

Member: tRNA-cytidine(32) 2-sulfurtransferase, gene ttcA (H16_A0260), UniProt Q0KF09, EC 2.8.1.-
  cytidine(32) in tRNA + S-sulfanyl-L-cysteinyl-[cysteine desulfurase] + AH2 + ATP => 2-thiocytidine(32) in tRNA + L-cysteinyl-[cysteine desulfurase] + A + AMP + diphosphate + H(+) [RHEA:57048]
  Cofactors: Mg(2+), [4Fe-4S] cluster
  Location: Cytoplasm
  Evidence for the pathway: by sequence model
